Sulfoaromatic Compound Degradation (MetaCyc pathway class)

ModelSEED biochemistry holds 15 reactions in this class.

Broader classes: Aromatic Compound Degradation; Degradation/Utilization/Assimilation

Narrower classes: 4-Toluenesulfonate Degradation

Pathways whose reactions all fall in this class (5):
- 3-(4-sulfophenyl)butanoate degradation (3 reactions)
- 4-sulfocatechol degradation (6 reactions)
- 4-toluenesulfonate degradation I (4 reactions)
- 4-toluenesulfonate degradation II (1 reactions)
- benzenesulfonate degradation (1 reactions)